Organism: Homo sapiens

Regulation collected from pathway and interaction resources:
- AXIN1 (Axin-1) activates [this gene product] [KEGG, SignaLink3, Wang; PMID 11884395, 23331499]
- FAM83B (Scaffolding CK1 anchoring protein B) activates [this gene product] [HINT, SIGNOR; PMID 29789297, 33961781]
- FAM83D (Scaffolding CK1 anchoring protein D) activates [this gene product] [HINT, SIGNOR; PMID 29789297, 33961781]
- FAM83G (Scaffolding CK1 anchoring protein G) activates [this gene product] [HINT, SIGNOR; PMID 29789297, 33961781]
- FAM83H (Scaffolding CK1 anchoring protein H) activates [this gene product] [HINT, SIGNOR; PMID 29789297, 33961781]
- FAM83A (Scaffolding CK1 anchoring protein A) activates [this gene product] [SIGNOR; PMID 29789297]
- FAM83C (Scaffolding CK1 anchoring protein C) activates [this gene product] [SIGNOR; PMID 29789297]
- FAM83E (Scaffolding CK1 anchoring protein E) activates [this gene product] [SIGNOR; PMID 29789297]
- FAM83F (Scaffolding CK1 anchoring protein F) activates [this gene product] [SIGNOR; PMID 29789297]
- PRKACA (cAMP-dependent protein kinase catalytic subunit alpha) activates [this gene product] [SIGNOR; PMID 16481469]
- hsa-miR-576-3p targets the mRNA of [this gene product] [miRTarBase; PMID 32765697]

Intercellular roles and location: intracellular, receptor
SignaLink pathways: Hedgehog; WNT

Target: CSNK1A1L
Identifier: Q8N752
Protein name: Casein kinase I isoform alpha-like